EC 6.4.1.2: acetyl-CoA carboxylase (BRENDA) (part 7 of 18)
Reaction: ATP + acetyl-CoA + HCO3- = ADP + phosphate + malonyl-CoA

Inhibitors (-) (continued):
- Avidin (complete inhibition at 1 nM); Metallosphaera sedula [Menendez 1999]
- Avidin (general inhibitor of ACCase activity); Arabidopsis thaliana [Bourrellier 2010]
- Avidin (reversible by addition of biotin); Metallosphaera sedula [Hugler 2003]
- beta,beta'-Tetramethyl-substituted hexadecanedioic acid (i.e. MEDICA, dead-end inhibitor); Rattus norvegicus [Rose-Kahn 1990]
- beta,beta,beta',beta'-tetramethylhexadecanoic acid; Homo sapiens [Tong 2006]
- BODIPY-soraphen A (a soraphen A derivative, shows high activity against ACC2, synthesis, overview. BODIPY-soraphen A directly binds to the BC domain of the ACC enzyme by causing a 10°C increase in thermal stability of the protein using a differential scanning calorimetry assay); Homo sapiens [Raymer 2009]
- BRCA1 protein (BRCA1 reduces acetyl-CoA-carboxylase alpha, ACCA, activity through its phospho-dependent binding to ACCA, the phosphorylation of the Ser1263 of ACCA is required for this interaction); Homo sapiens [Ray 2009]
- butroxydim; Lolium rigidum [Yu 2007]
- chloroacetylated biotin derivative (80% inhibition); Mus musculus [Levert 2002]
- citrate (10 mM); Glycine max [Charles 1986a]
- citrate (3 mM, more than 50% inhibition); Acidianus brierleyi [Chuakrut 2003a]
- citrate (9686 enzyme: below 3 mM no effect, inhibition above. Wayne enzyme: slight stimulation up to 5 mM, strong inhibition above); Glycine max [Charles 1986b]
- citrate (above 4.0 mM); Persea americana [Mohan 1980]
- citrate (citrate inhibits the enzyme activity by more than 50% at concentrations of 3 mM); Acidianus brierleyi [Chuakrut 2003b]
- citrate (stimulates at 2 mM, inhibits at higher concentrations); Petroselinum crispum [Egin-Bühler 1983]
- Cl-; Anser anser [Rainwater 1982]
- Clethodim; Hordeum vulgare, Triticum aestivum, Zea mays, Lolium rigidum [Rendina 1990, Yu 2007]
- Clethodim (mutant isozymes confer resistance to the ACCase inhibitor in vivo); Alopecurus myosuroides [Delye 2008]
- Clodinafop; Toxoplasma gondii, Lolium rigidum [Zuther 1999, Yu 2007]
- Clodinafop (development of cross- and multiresistance in Alopecurus myosuroides against the ACCase inhibitor, overview); Alopecurus myosuroides [Petit 2010]
- Clodinafop (mutant isozymes confer resistance to the ACCase inhibitor in vivo); Alopecurus myosuroides [Delye 2008]
- Co2+ (26% residual activity at 10-15 mM); Acidianus brierleyi [Chuakrut 2003b]
- CoA; Pisum sativum, Lolium multiflorum, Metallosphaera sedula, Homo sapiens, Rattus norvegicus [Bettey 1992, Evenson 1994, Hugler 2003, Brownsey 2006]
- CoA (1 mM, 11-13% inhibition of acetyl-CoA carboxylase); Acidianus brierleyi [Chuakrut 2003a]
- CoA (inhibition requires the presence of MgATP2-, but is independent of phosphorylation of the enzyme, the effect is complete in about 5 min and is associated with depolymerization of acetyl-CoA carboxylase, half-maximal inhibition at 0.04 mM CoA, inhibition is partially reversed by incubation with citrate and more fully overcome by treatment of the enzyme with the insulin-stimulated acetyl-CoA carboxylase); Rattus norvegicus [Moule 1992]
- CoASH (inhibits acetyl-CoA carboxylase activity 50 to 57% and propionyl-CoA carboxylase activity 11 to 13%); Acidianus brierleyi [Chuakrut 2003b]
- coenzyme A-carboxybiotin (coenzyme A is covalently attached to carboxybiotin, bisubstrate inhibitor); Escherichia coli [Benson 2008]
- CP-640186; Homo sapiens, Rattus norvegicus, Saccharomyces cerevisiae [Clark 2006, Tong 2006, Corbett 2010, Xiang 2009, Chonan 2011, Bengtsson 2011]
- CP-640186 (an anthracene fluorophore, probably binds to the biotin binding site); Saccharomyces cerevisiae [Tong 2005]
- CP-640186 (herbicide, IC50 is 0.008 mM, noncompetititve to malonyl-CoA, molecular inhibitory mechanism, binding structure involving Leu1705 and Val1967, binds to the biotin binding site); Saccharomyces cerevisiae [Zhang 2004b]
- CP-640186 (herbicide, noncompetititve to malonyl-CoA, molecular inhibitory mechanism, binding structure, binds to the biotin binding site); Homo sapiens [Zhang 2004b]
- CP-640186 (inhibition of both isozymes Acc1 and Acc2, an anthracene fluorophore, probably binds to the biotin binding site); Homo sapiens [Tong 2005]
- CP-640188 (molecular inhibitory mechanism, binding structure); Homo sapiens [Zhang 2004b]
- Cu2+ (forward reaction); Glycine max [Plank 2001]
- CuSO4; Persea americana [Mohan 1980]
- cyclohexyl 4-[4-([2-[(ethylcarbamoyl)amino]-1-benzothiophen-3-yl]carbonyl)piperazin-1-yl]piperidine-1-carboxylate; Homo sapiens [Chonan 2011]
- cyclohexyl(4-(4-[(2,6-diphenylpyridin-4-yl)carbonyl]piperazin-1-yl)piperidin-1-yl)methanone; Homo sapiens [Chonan 2009]
- cyclopentyl 4-[4-([2-[(ethylcarbamoyl)amino]-1-benzothiophen-3-yl]carbonyl)piperazin-1-yl]piperidine-1-carboxylate; Homo sapiens [Chonan 2011]
- Cycloxydim; Hordeum vulgare [Motel 1993, Focke 2003]
- Cycloxydim (mutant isozymes confer resistance to the ACCase inhibitor in vivo); Alopecurus myosuroides [Delye 2008]
- Diclofop; Lolium multiflorum, Hordeum vulgare, Triticum aestivum, Zea mays, Arabidopsis thaliana, Lolium rigidum [Evenson 1994, Rendina 1990, Motel 1993, Focke 2003, Tong 2005, Zhang 2006, Yu 2007]
- Diclofop (herbicide, molecular inhibition mechanism, active site binding structure involving Tyr1738 and Phe1956, binding induces large conformational changes in the enzyme); Saccharomyces cerevisiae [Zhang 2004a]
- diisopropyl phosphorofluoridate; Persea americana [Mohan 1980]
- dioxane; Yarrowia lipolytica [Mishina 1981]
- diphosphate; Ricinus communis [Finlayson 1983]
- dithiothreitol (dithiothreitol inhibits the enzyme slightly, by approximately 12%, at a final concentration of 5 to 10 mM); Acidianus brierleyi [Chuakrut 2003b]
- docosanoyl-CoA; Rattus norvegicus [Tanabe 1981]
- Double-stranded DNA (inhibits catalysis by the carboxyltransferase subunit of acetyl-CoA carboxylase by complex formation and influencing the active site structure, while substrates malonyl-CoA and biocytin inhibit DNA-carboxyltransferase complex formation, overview. DNA and heparin can also bind to the enzyme simultaneously, but the binding of either molecule has a strong synergistic effect on binding of the other, binding structure and inhibition mechanism, overview); Escherichia coli [Benson 2008]
- DTNB (complete inhibition at 0.02 mM); Pisum sativum [Kozaki 1999]
- DTT (5-10 mM, 12% inhibition); Acidianus brierleyi [Chuakrut 2003a]
- ethanol; Yarrowia lipolytica [Mishina 1981]
- ethyl (1-(4-[6-(4-propoxyphenoxy)pyridin-3-yl]phenyl)ethyl)carbamate; Homo sapiens [Haque 2009]
- ethyl (1-[4'-(4-propoxyphenoxy)biphenyl-4-yl]ethyl)carbamate; Homo sapiens [Haque 2009]
- ethyl 4-[4-([2-[(ethylcarbamoyl)amino]-1-benzothiophen-3-yl]carbonyl)piperazin-1-yl]piperidine-1-carboxylate; Homo sapiens [Chonan 2011]
- ethyl [[trans-4-([[(2-[4-[2-(dimethylamino)ethyl]-piperidin-1-yl]quinolin-4-yl)carbonyl]-amino]methyl)cyclo-hexyl]-methyl]carbamate; Rattus norvegicus [Bengtsson 2011]
- ethyl [[trans-4-([[(2-[4-[2-(dimethylamino)ethyl]-piperidin-1-yl]quinolin-4-yl)carbonyl]-amino]methyl)cyclohexyl]methyl]carbamate; Homo sapiens [Bengtsson 2011]
- ethyl [[trans-4-([[(2-[4-[2-(dimethylamino)ethyl]-piperidin-1-yl]quinolin-4-yl)carbonyl]amino]methyl)cyclohexyl]methyl]carbamate; Homo sapiens [Bengtsson 2011]
- ethyl(1-[4'-(4-propoxyphenoxy)biphenyl-4-yl]ethyl)carbamate; Homo sapiens [Haque 2009]
- ethylene glycol monomethyl ether; Yarrowia lipolytica [Mishina 1981]
- fatty acyl-CoA ester; Homo sapiens, Rattus norvegicus [Brownsey 2006]
- fenoxaprop (a specific inhibitor of the cytosolic ACCase, does not affect the activity of chloroplast ACCase); Arabidopsis thaliana [Bourrellier 2010]
- fenoxaprop (development of cross- and multiresistance in Alopecurus myosuroides against the ACCase inhibitor, overview); Alopecurus myosuroides [Petit 2010]
- fenoxaprop (mutant isozymes confer resistance to the ACCase inhibitor in vivo); Alopecurus myosuroides [Delye 2008]
- fenoxaprop-P-ethyl; Dinebra chinensis [Pornprom 2006]
- Fluazifop; Alopecurus myosuroides, Festuca rubra, Zea mays, Lolium rigidum [Price 2003, Zhang 2006, Yu 2007]
- Fluazifop (ACCase2 isoform is about 1/150 as sensitive as ACCase1 isoform); Zea mays [Herbert 1996]
- Fluazifop (slight inhibition); Toxoplasma gondii [Zuther 1999]
- FOP herbicides (IC50 of 0.005-0.02 mM); Toxoplasma gondii [Tong 2005]
- glycerol; Yarrowia lipolytica [Mishina 1981]
- glyoxylate; Ricinus communis [Finlayson 1983]
- H2O2 (dark enzyme completely inhibited at 2 mM, slight activity observed with light enzyme); Pisum sativum [Kozaki 1999]
- Haloxyfop; Hordeum vulgare, Triticum aestivum, Zea mays, Toxoplasma gondii, Lolium rigidum, Arabidopsis thaliana, Homo sapiens [Rendina 1990, Zuther 1999, Zagnitko 2001, Tong 2005, Tong 2006, Zhang 2006, Yu 2007]
- Haloxyfop (0.001 mM, 65-80% inhibition of acetyl-CoA carboxylase I, less than 50% inhibition of acetyl-CoA carboxylase II); Zea mays [Egli 1993]
- Haloxyfop (a herbicide); Saccharomyces cerevisiae [Xiang 2009]
- Haloxyfop (competitive inhibition); Saccharomyces cerevisiae [Zhang 2003]
- Haloxyfop (herbicide, binding structure and inhibition mechanism, binds to an allosteric site); Saccharomyces cerevisiae [Zhang 2004b]
- Haloxyfop (herbicide, molecular inhibition mechanism, active site binding structure involving Tyr1738 and Phe1956, binding induces large conformational changes in the enzyme); Saccharomyces cerevisiae [Zhang 2004a]
- Haloxyfop (mutant isozymes confer resistance to the ACCase inhibitor in vivo); Alopecurus myosuroides [Delye 2008]
- HCO3- (competitive inhibition versus phosphate); Homo sapiens [Kaushik 2009]
- heparin (the DNA mimic inhibits the reaction catalyzed by carboxyltransferase in a competitive manner with respect to both malonyl-CoA and biocytin. DNA and heparin can also bind to the enzyme simultaneously, but the binding of either molecule has a strong synergistic effect on binding of the other, binding structure and inhibition mechanism, overview); Escherichia coli [Benson 2008]
- High molecular weight protein (from rat liver cytosol, approximately 1500000-2000000 Da); Rattus norvegicus [Abdel-Halim 1982]
- iodoacetamide; Persea americana [Mohan 1980]
- K+; Acidianus brierleyi [Chuakrut 2003a]
- K+ (the enzyme shows less than 50% activity when the concentration is higher than 40 mM); Acidianus brierleyi [Chuakrut 2003b]
- Kynurenate; Rattus norvegicus [Tanabe 1981]
- laurate; Rattus norvegicus [Miller 1975]
- leptin; Rattus norvegicus [Brownsey 2006]
- Li+; Zea mays [Nikolau 1984]
- lignoceroyl-CoA; Rattus norvegicus [Tanabe 1981]
- linolenoyl-CoA; Rattus norvegicus [Tanabe 1981]
- linoleoyl-CoA; Rattus norvegicus [Tanabe 1981]
- long-chain acyl-CoA thioesters; Rattus norvegicus [Tanabe 1981, Inoue 1975]
- long-chain fatty acids; Gallus gallus, Homo sapiens, Mus musculus, Ovis aries, Rattus norvegicus [Barber 2005]
- long-chain fatty acids (potent feedback inhibition); Homo sapiens, Mus musculus, Rattus norvegicus [Tong 2005]
- malonyl-CoA; Zea mays, Rattus norvegicus, Pisum sativum, Lolium multiflorum, Cyclotella cryptica, Metallosphaera sedula, Homo sapiens [Nikolau 1984, Miller 1975, Inoue 1975, Bettey 1992, Evenson 1994, Thampy 1989, Roessler 1990, Trumble 1995, Hugler 2003, Brownsey 2006, Cheng 2007, Kim 2007]
- malonyl-CoA (0.5 mM, 50-57% inhibition of acetyl-CoA carboxylase); Acidianus brierleyi [Chuakrut 2003a]
- malonyl-CoA (competitive inhibition versus acetyl-CoA); Homo sapiens [Kaushik 2009]
- malonyl-CoA (inhibits acetyl-CoA carboxylase activity 50 to 57% and propionyl-CoA carboxylase activity 11 to 13%); Acidianus brierleyi [Chuakrut 2003b]
- malonyl-CoA (product inhibition, competitive to acetyl-CoA); Gallus gallus, Ovis aries [Barber 2005]
- malonyl-CoA (product inhibition, competitive to acetyl-CoA; product inhibition, competitive to acetyl-CoA); Homo sapiens, Mus musculus, Rattus norvegicus [Barber 2005]
- methyl 4-[(4-(4-[(2,6-diphenylpyridin-4-yl)carbonyl]piperazin-1-yl)piperidin-1-yl)carbonyl]piperidine-1-carboxylate; Homo sapiens [Chonan 2009]
- methyl 4-[4-([2-[(ethylcarbamoyl)amino]-1-benzothiophen-3-yl]carbonyl)piperazin-1-yl]piperidine-1-carboxylate; Homo sapiens [Chonan 2011]
- methyl [4-(4-[[6-(propan-2-yloxy)pyridin-3-yl]oxy]phenyl)butan-2-yl]carbamate; Homo sapiens [Keil 2010]
- methyl [4-([5-[3-(acetylamino)but-1-yn-1-yl]-1,3-thiazol-2-yl]oxy)phenoxy]acetate; Homo sapiens [Clark 2006]
- methylmalonyl-CoA (0.5 mM, 79% inhibition of acetyl-CoA carboxylase); Acidianus brierleyi [Chuakrut 2003a]
- methylmalonyl-CoA (60% inhibition at 0.5 mM; 79% inhibition at 0.5 mM); Acidianus brierleyi [Chuakrut 2003b]
- Mg2+ (about 10 mM Mg2+ required for maximal activity, inhibition above 15 mM); Anser anser [Rainwater 1982]
- Mg2+ (above 4.0 mM); Acidianus brierleyi [Chuakrut 2003a]
- Mg2+ (an excess of Mg2+ (higher than 4.0 mM) has an inhibitory effect on the enzymatic activities); Acidianus brierleyi [Chuakrut 2003b]
- Mg2+ (at high concentrations); Rattus norvegicus [Miller 1975]
- Mn2+ (above 2.0 mM); Acidianus brierleyi [Chuakrut 2003a]
- Mn2+ (an excess of Mn2+ (higher than 2.0 mM) has an inhibitory effect on the enzymatic activities); Acidianus brierleyi [Chuakrut 2003b]
- moiramide B; Escherichia coli, Bacillus subtilis [Tong 2005, Freiberg 2004]
- moiramide B (i.e. (2E,4E)-hexa-2,4-dienoic acid [(S)-2-[(S)-2-methyl-1-((3R,4S)-4-methyl-2,5-dioxo-pyrrolidine-3-carbonyl)-propylcarbamoyl]-1-phenyl-ethyl]-amide, IC50 for the purified recombinant subunits AccA and AccD is 96 nM); Staphylococcus aureus [Freiberg 2004]
- moiramide B (i.e. (2E,4E)-hexa-2,4-dienoic acid [(S)-2-[(S)-2-methyl-1-((3R,4S)-4-methyl-2,5-dioxo-pyrrolidine-3-carbonyl)-propylcarbamoyl]-1-phenyl-ethyl]-amide, competitive with respect to malonyl-CoA, noncompetitive to biocytin, IC50 for the purified recombinant subunits AccA and AccD is 6 nM, for the wild-type enzyme in crude extract 15 nM); Escherichia coli [Freiberg 2004]
- moiramide B (potent inhibitor); Escherichia coli, Staphylococcus aureus [Bilder 2006]
- myristate; Rattus norvegicus [Miller 1975]
- myristoyl-CoA; Rattus norvegicus [Tanabe 1981]
- N-(1-(2'-methyl-4'-[4-(propan-2-yloxy)phenoxy]biphenyl-4-yl)ethyl)acetamide; Homo sapiens [Haque 2009]
- N-(1-(2,2'-dimethyl-4'-[4-(propan-2-yloxy)phenoxy]biphenyl-4-yl)ethyl)acetamide; Homo sapiens [Haque 2009]
- N-(1-(2-methyl-4'-[4-(propan-2-yloxy)phenoxy]biphenyl-4-yl)ethyl)acetamide; Homo sapiens [Haque 2009]
- N-(1-(4'-[4-(2-methoxyethyl)phenoxy]biphenyl-4-yl)ethyl)acetamide; Homo sapiens [Haque 2009]
- N-(1-(4'-[4-(benzyloxy)phenoxy]biphenyl-4-yl)ethyl)acetamide; Homo sapiens [Haque 2009]
- N-(1-(4'-[4-(phenoxymethyl)phenoxy]biphenyl-4-yl)ethyl)acetamide; Homo sapiens [Haque 2009]
- N-(1-(4'-[4-(propan-2-yloxy)phenoxy]biphenyl-4-yl)ethyl)acetamide; Homo sapiens [Haque 2009]
- N-(1-(4-[6-(3-phenoxyphenoxy)pyridin-3-yl]phenyl)ethyl)acetamide; Homo sapiens [Haque 2009]
- N-(1-(4-[6-(4-ethoxyphenoxy)pyridin-3-yl]phenyl)ethyl)acetamide; Homo sapiens [Haque 2009]
- N-(1-(4-[6-(4-propoxyphenoxy)pyridin-3-yl]phenyl)ethyl)-1H-pyrazole-4-carboxamide; Homo sapiens [Haque 2009]
- N-(1-(4-[6-(4-propoxyphenoxy)pyridin-3-yl]phenyl)ethyl)acetamide; Homo sapiens [Haque 2009]
- N-(1-(4-[6-(4-propoxyphenoxy)pyridin-3-yl]phenyl)ethyl)butanamide; Homo sapiens [Haque 2009]
- N-(1-(4-[6-(4-propoxyphenoxy)pyridin-3-yl]phenyl)ethyl)cyclopropanecarboxamide; Homo sapiens [Haque 2009]
- N-(1-(4-[6-(4-propoxyphenoxy)pyridin-3-yl]phenyl)ethyl)pentanamide; Homo sapiens [Haque 2009]
- N-(1-(4-[6-(4-propoxyphenoxy)pyridin-3-yl]phenyl)ethyl)propanamide; Homo sapiens [Haque 2009]
- N-(1-[3-[(2S)-4-(4-ethoxy-2-methylphenyl)-2-methylpiperazin-1-yl]-1,2,4-oxadiazol-5-yl]cyclobutyl)acetamide; Homo sapiens [Bourbeau 2013]
- N-(1-[4'-(3-butoxyphenoxy)biphenyl-4-yl]ethyl)acetamide; Homo sapiens [Haque 2009]
- N-(1-[4'-(3-ethoxyphenoxy)biphenyl-4-yl]ethyl)acetamide; Homo sapiens [Haque 2009]
- N-(1-[4'-(3-methoxyphenoxy)biphenyl-4-yl]ethyl)acetamide; Homo sapiens [Haque 2009]
- N-(1-[4'-(3-phenoxyphenoxy)biphenyl-4-yl]ethyl)acetamide; Homo sapiens [Haque 2009]
- N-(1-[4'-(3-propoxyphenoxy)biphenyl-4-yl]ethyl)-1H-pyrazole-4-carboxamide; Homo sapiens [Haque 2009]
- N-(1-[4'-(4-benzylphenoxy)biphenyl-4-yl]ethyl)acetamide; Homo sapiens [Haque 2009]
- N-(1-[4'-(4-ethoxyphenoxy)biphenyl-4-yl]ethyl)acetamide; Homo sapiens [Haque 2009]
- N-(1-[4'-(4-phenoxyphenoxy)biphenyl-4-yl]ethyl)acetamide; Homo sapiens [Haque 2009]
- N-(1-[4'-(4-propoxyphenoxy)biphenyl-4-yl]ethyl)acetamide; Homo sapiens [Haque 2009]
- N-(1-[4'-(4-propoxyphenoxy)biphenyl-4-yl]ethyl)butanamide; Homo sapiens [Haque 2009]
- N-(1-[4'-(4-propoxyphenoxy)biphenyl-4-yl]ethyl)cyclopropanecarboxamide; Homo sapiens [Haque 2009]
- N-(1-[4'-(4-propoxyphenoxy)biphenyl-4-yl]ethyl)pentanamide; Homo sapiens [Haque 2009]
- N-(1-[4'-(4-propoxyphenoxy)biphenyl-4-yl]ethyl)propanamide; Homo sapiens [Haque 2009]
- N-(1-[4'-(4-propylphenoxy)biphenyl-4-yl]ethyl)acetamide; Homo sapiens [Haque 2009]
- N-(1-methyl-3-[2-[2-(1-methylethoxy)phenoxy]-1,3-thiazol-5-yl]prop-2-yn-1-yl)acetamide; Homo sapiens [Clark 2006]
- N-(1-methyl-3-[2-[2-methyl-3-(2-methylpropoxy)phenoxy]-1,3-thiazol-5-yl]prop-2-yn-1-yl)acetamide; Homo sapiens [Clark 2007]
- N-(1-methyl-3-[2-[2-methyl-4-(2-methylpropoxy)phenoxy]-1,3-thiazol-5-yl]prop-2-yn-1-yl)acetamide; Homo sapiens [Clark 2007]
- N-(1-methyl-3-[2-[3-(1-methylethoxy)phenoxy]-1,3-thiazol-5-yl]prop-2-yn-1-yl)acetamide; Homo sapiens [Clark 2006]
- N-(1-methyl-3-[2-[3-(2-methylpropoxy)phenoxy]-1,3-thiazol-5-yl]prop-2-yn-1-yl)acetamide; Homo sapiens [Clark 2006, Clark 2007]
- N-(1-methyl-3-[2-[3-([[(1-methylethyl)amino]oxy]methyl)phenoxy]-1,3-thiazol-5-yl]prop-2-yn-1-yl)acetamide; Homo sapiens [Clark 2006]
- N-(1-methyl-3-[2-[3-(tetrahydrofuran-3-yloxy)phenoxy]-1,3-thiazol-5-yl]prop-2-yn-1-yl)acetamide; Homo sapiens [Clark 2006]
- N-(1-methyl-3-[2-[3-(trifluoromethoxy)phenoxy]-1,3-thiazol-5-yl]prop-2-yn-1-yl)acetamide; Homo sapiens [Clark 2006]
- N-(1-methyl-3-[2-[4-(1,3-thiazolidin-2-yloxy)phenoxy]-1,3-thiazol-5-yl]prop-2-yn-1-yl)acetamide; Homo sapiens [Clark 2006]
- N-(1-methyl-3-[2-[4-(1-methylethoxy)phenoxy]-1,3-thiazol-5-yl]prop-2-yn-1-yl)acetamide; Homo sapiens [Clark 2007]
- N-(1-methyl-3-[2-[4-(1-methylethoxy)phenoxy]-1,3-thiazol-5-yl]prop-2-yn-1-yl)acetamide (potent and selective inhibitor); Homo sapiens [Clark 2006]
- N-(1-methyl-3-[2-[4-(2-methylpropoxy)-2-nitrophenoxy]-1,3-thiazol-5-yl]prop-2-yn-1-yl)acetamide; Homo sapiens [Clark 2007]
- N-(1-methyl-3-[2-[4-(2-methylpropoxy)phenoxy]-1,3-thiazol-5-yl]prop-2-yn-1-yl)acetamide; Homo sapiens [Clark 2006]
- N-(1-methyl-3-[2-[4-(2-methylpropyl)phenoxy]-1,3-thiazol-5-yl]prop-2-yn-1-yl)acetamide; Homo sapiens [Clark 2006]
- N-(1-methyl-3-[2-[4-([[(1-methylethyl)amino]oxy]methyl)phenoxy]-1,3-thiazol-5-yl]prop-2-yn-1-yl)acetamide; Homo sapiens [Clark 2006]
- N-(1-methyl-3-[2-[4-(pyridin-2-yloxy)phenoxy]-1,3-thiazol-5-yl]prop-2-yn-1-yl)acetamide; Homo sapiens [Clark 2006]
- N-(1-methyl-3-[2-[4-(tetrahydrofuran-3-ylmethoxy)phenoxy]-1,3-thiazol-5-yl]prop-2-yn-1-yl)acetamide; Homo sapiens [Clark 2006, Clark 2007]
- N-(1-methyl-3-[2-[4-(tetrahydrofuran-3-yloxy)phenoxy]-1,3-thiazol-5-yl]prop-2-yn-1-yl)acetamide; Homo sapiens [Clark 2006]
- N-(2,6-dimethyl-4-oxocyclohexa-2,5-dien-1-yl)acetamide; Homo sapiens, Rattus norvegicus [Corbett 2010]
- N-(2-[3-[(2S)-4-(4-ethoxy-2-methylphenyl)-2-methylpiperazin-1-yl]-1,2,4-oxadiazol-5-yl]propan-2-yl)acetamide; Homo sapiens [Bourbeau 2013]
- N-(3,4-dimethoxyphenyl)acetamide; Homo sapiens, Rattus norvegicus [Corbett 2010]
- N-(3,5-dimethyl-4-oxocyclohexa-2,5-dien-1-yl)acetamide; Homo sapiens, Rattus norvegicus [Corbett 2010]
- N-(3-[1'-[(2,6-diphenylpyridin-4-yl)carbonyl]-4-oxo-3,4-dihydrospiro[chromene-2,4'-piperidin]-6-yl]-1-methylprop-2-yn-1-yl)acetamide; Mus musculus [Shinde 2008]
- N-(3-[2-(2-chloro-4-propoxyphenoxy)-1,3-thiazol-5-yl]-1-methylprop-2-yn-1-yl)acetamide; Homo sapiens [Clark 2007]
- N-(3-[2-[2-(hydroxymethyl)-4-(2-methylpropoxy)phenoxy]-1,3-thiazol-5-yl]-1-methylprop-2-yn-1-yl)acetamide; Homo sapiens [Clark 2007]
- N-(3-[2-[2-amino-4-(2-methylpropoxy)phenoxy]-1,3-thiazol-5-yl]-1-methylprop-2-yn-1-yl)acetamide; Homo sapiens [Clark 2007]
- N-(3-[2-[2-bromo-4-(2-methylpropoxy)phenoxy]-1,3-thiazol-5-yl]-1-methylprop-2-yn-1-yl)acetamide; Homo sapiens [Clark 2007]
- N-(3-[2-[2-chloro-4-(1-methylethoxy)phenoxy]-1,3-thiazol-5-yl]-1-methylprop-2-yn-1-yl)acetamide; Homo sapiens [Clark 2007]
- N-(3-[2-[2-chloro-4-(2-methylpropoxy)phenoxy]-1,3-thiazol-5-yl]-1-methylprop-2-yn-1-yl)acetamide; Homo sapiens [Clark 2007]
- N-(3-[2-[2-chloro-4-(cyclopentylmethoxy)phenoxy]-1,3-thiazol-5-yl]-1-methylprop-2-yn-1-yl)acetamide; Homo sapiens [Clark 2007]
- N-(3-[2-[2-chloro-4-(cyclopropylmethoxy)phenoxy]-1,3-thiazol-5-yl]-1-methylprop-2-yn-1-yl)acetamide; Homo sapiens [Clark 2007]
- N-(3-[2-[2-chloro-4-(cyclopropyloxy)phenoxy]-1,3-thiazol-5-yl]-1-methylprop-2-yn-1-yl)acetamide; Homo sapiens [Clark 2007]
- N-(3-[2-[2-chloro-4-(tetrahydrofuran-3-ylmethoxy)phenoxy]-1,3-thiazol-5-yl]-1-methylprop-2-yn-1-yl)acetamide; Homo sapiens [Clark 2007]
- N-(3-[2-[2-cyano-4-(2-methylpropoxy)phenoxy]-1,3-thiazol-5-yl]-1-methylprop-2-yn-1-yl)acetamide; Homo sapiens [Clark 2007]
- N-(3-[2-[2-fluoro-4-(2-methylpropoxy)phenoxy]-1,3-thiazol-5-yl]-1-methylprop-2-yn-1-yl)acetamide; Homo sapiens [Clark 2007]
- N-(3-[2-[2-formyl-4-(2-methylpropoxy)phenoxy]-1,3-thiazol-5-yl]-1-methylprop-2-yn-1-yl)acetamide; Homo sapiens [Clark 2007]
- N-(3-[2-[2-vinyl-4-(2-methylpropoxy)phenoxy]-1,3-thiazol-5-yl]-1-methylprop-2-yn-1-yl)acetamide; Homo sapiens [Clark 2007]
- N-(3-[2-[3-(cyclohexyloxy)phenoxy]-1,3-thiazol-5-yl]-1-methylprop-2-yn-1-yl)acetamide; Homo sapiens [Clark 2006]
- N-(3-[2-[4-(cyclohexylmethoxy)phenoxy]-1,3-thiazol-5-yl]-1-methylprop-2-yn-1-yl)acetamide; Homo sapiens [Clark 2006]
- N-(3-[2-[4-(cyclohexyloxy)phenoxy]-1,3-thiazol-5-yl]-1-methylprop-2-yn-1-yl)acetamide; Homo sapiens [Clark 2006]
- N-(3-[2-[4-(cyclopentylmethoxy)phenoxy]-1,3-thiazol-5-yl]-1-methylprop-2-yn-1-yl)acetamide; Homo sapiens [Clark 2006, Clark 2007]
- N-(3-[2-[4-(cyclopentyloxy)phenoxy]-1,3-thiazol-5-yl]-1-methylprop-2-yn-1-yl)acetamide; Homo sapiens [Clark 2006]
- N-(3-[2-[4-(cyclopropylmethoxy)phenoxy]-1,3-thiazol-5-yl]-1-methylprop-2-yn-1-yl)acetamide; Homo sapiens [Clark 2007]
- N-(3-[2-[4-(cyclopropyloxy)phenoxy]-1,3-thiazol-5-yl]-1-methylprop-2-yn-1-yl)acetamide; Homo sapiens [Clark 2007]

References:
[Charles 1986a] Charles, D.J.; Cherry, J.H. Purification and characterization of acetyl-CoA carboxylase from developing soybean seeds (1986), Phytochemistry, 25, 1067-1071.
[Charles 1986b] Charles, D.J.; Hasegawa, P.M.; Cherry, J.H. Characterization of acetyl-CoA carboxylase in the seed of two soybean genotypes (1986), Phytochemistry, 25, 55-59.
[Nikolau 1984] Nikolau, B.J.; Hawke, J.C. Purification and characterization of maize leaf acetyl-coenzyme A carboxylase (1984), Arch. Biochem. Biophys., 228, 86-96.
[Finlayson 1983] Finlayson, S.A.; Dennis, D.T. Acetyl-coenzyme A carboxylase from the developing endosperm of Ricinus communis. I. Isolation and characterization (1983), Arch. Biochem. Biophys., 225, 576-585.
[Egin-Bühler 1983] Egin-Bühler, B.; Ebel, J. Improved purification and further characterization of acetyl-CoA carboxylase from cultured cells of parsley (Petroselinum hortense) (1983), Eur. J. Biochem., 133, 335-339.
[Abdel-Halim 1982] Abdel-Halim, M.N.; Yousufzai, S.Y.K. Inhibition of acetyl-CoA carboxylase by a high molecular weight protein in rat liver (1982), Z. Naturforsch. C, 37, 308-313.
[Rainwater 1982] Rainwater, D.L.; Kolattukudy, P.E. Purification and characterization of acyl-CoA carboxylase from the goose uropygial gland which produces multimethyl-branched acids and evidence for its identity with avian acetyl-CoA carboxylase (1982), Arch. Biochem. Biophys., 213, 372-383.
[Mishina 1981] Mishina, M.; Kamiryo, T.; Numa, S. Acetyl-CoA carboxylase from Candida lipolytica. EC 6.4.1.2 Acetyl-CoA:carbon-dioxide ligase (ADP-forming) (1981), Methods Enzymol., 71, 37-44.
[Tanabe 1981] Tanabe, T.; Nakanishi, S.; Hashimoto, T.; Ogiwara, H.; Nikawa, J.I.; Numa, S. Acetyl-CoA carboxylase from rat liver. EC 6.4.1.2 Acetyl-CoA:carbon-dioxide ligase (ADP-forming) (1981), Methods Enzymol., 71, 5-16.
[Miller 1975] Miller, A.L.; Levy, H.R. Acetyl-CoA carboxylase from rat mammary gland (1975), Methods Enzymol., 35B, 11-17.
[Inoue 1975] Inoue, H.; Lowenstein, J.M. Acetyl coenzyme A carboxylase from rat liver (1975), Methods Enzymol., 35B, 3-11.
[Mohan 1980] Mohan, S.B.; Kekwick, R.G.O. Acetyl-coenzyme A carboxylase from avocado (Persea americana) plastids and spinach (Spinacia oleracea) chloroplasts (1980), Biochem. J., 187, 667-676.
[Egli 1993] Egli, M.A.; Gegenbach, B.G.; Gronwald, J.W.; Somers, D.A.; Wyse, D.L. Characterization of maize acetyl-coenzyme A carboxylase (1993), Plant Physiol., 101, 499-506.
[Bettey 1992] Bettey, M.; Ireland, R.J.; Smith, A.M. Purification and characterization of acetyl CoA carboxylase from developing pea embryos (1992), J. Plant Physiol., 140, 513-520.
[Evenson 1994] Evenson, K.J.; Gronwald, J.W.; Wyse, D.L. Purification and characterization of acetyl-coenzyme A carboxylase from diclofop-resistant and -susceptible Lolium multiflorum (1994), Plant Physiol., 105, 671-680.
[Thampy 1989] Thampy, K.G. Formation of malonyl coenzyme A in rat heart. Identification and purification of an isozyme of A carboxylase from rat heart (1989), J. Biol. Chem., 264, 17631-17634.
[Roessler 1990] Roessler, P.G. Purification and characterization of acetyl-CoA carboxylase from diatom Cyclotella cryptica (1990), Plant Physiol., 92, 73-78.
[Rendina 1990] Rendina, A.R.; Craig-Kennard, A.C.; Beaudoin, J.D.; Breen, M.K. Inhibition of acetyl-coenzyme A carboxylase by two classes of grass-selective herbicides (1990), J. Agric. Food Chem., 38, 1282-1287.
[Moule 1992] Moule, S.K.; Edgell, N.J.; Borthwick, A.C.; Denton, R.M. Coenzyme A is a potent inhibitor of acetyl-CoA carboxylase from rat epididymal fat-pads (1992), Biochem. J., 283, 35-38.
[Herbert 1996] Herbert, D.; Price, L.J.; Alban, C.; Dehaye, L.; Job, D.; Cole, D.J.; Pallett, K.E.; Harwood, J.L. Kinetic studies on two isoforms of acetyl-CoA carboxylase from maize leaves (1996), Biochem. J., 318, 997-1006.
[Rose-Kahn 1990] Rose-Kahn, G.; Bar-Tana, J. Inhibition of rat liver acetyl-CoA carboxylase by beta, beta -tetramethyl-substituted hexadecanedioic acid (MEDICA 16) (1990), Biochim. Biophys. Acta, 1042, 259-264.
[Motel 1993] Motel, A.; Gunther, S.; Clauss, M.; Kobek, K.; Focke, M.; Lichtenthaler, H.K. Studies on the inhibition of biotin-containing carboxylases by acetyl-CoA carboxylase inhibitors (1993), Z. Naturforsch. C, 48, 294-300.
[Trumble 1995] Trumble, G.E.; Smith, M.A.; Winder, W.W. Purification and characterization of rat skeletal muscle acetyl-CoA carboxylase (1995), Eur. J. Biochem., 231, 192-198.
[Kozaki 1999] Kozaki, A.; Sasaki, Y. Light-dependent changes in redox status of the plastidic acetyl-CoA carboxylase and its regulatory component (1999), Biochem. J., 339, 541-546.
[Price 2003] Price, L.J.; Herbert, D.; Moss, S.R.; Cole, D.J.; Harwood, J.L. Graminicide insensitivity correlates with herbicide-binding co-operativity on acetyl-CoA carboxylase isoforms (2003), Biochem. J., 375, 415-423.
[Hugler 2003] Hugler, M.; Krieger, R.S.; Jahn, M.; Fuchs, G. Characterization of acetyl-CoA/propionyl-CoA carboxylase in Metallosphaera sedula. Carboxylating enzyme in the 3-hydroxypropionate cycle for autotrophic carbon fixation (2003), Eur. J. Biochem., 270, 736-744.
[Menendez 1999] Menendez, C.; Bauer, Z.; Huber, H.; Gad'on, N.; Stetter, K.O.; Fuchs, G. Presence of acetyl coenzyme A (CoA) carboxylase and propionyl-CoA carboxylase in autotrophic Crenarchaeota and indication for operation of a 3-hydroxypropionate cycle in autotrophic carbon fixation (1999), J. Bacteriol., 181, 1088-1098.
[Levert 2002] Levert, K.L.; Waldrop, G.L.; Stephens, J.M. A biotin analog inhibits acetyl-CoA carboxylase activity and adipogenesis (2002), J. Biol. Chem., 277, 16347-16350.
[Plank 2001] Plank, D.W.; Gengenbach, B.G.; Gronwald, J.W. Effect of iron on activity of soybean multi-subunit acetyl-coenzyme A carboxylase (2001), Physiol. Plant., 112, 183-194.
[Focke 2003] Focke, M.; Gieringer, E.; Schwan, S.; Jaensch, L.; Binder, S.; Braun, H.P. Fatty acid biosynthesis in mitochondria of grasses: Malonyl-coenzyme A is generated by a mitochondrial-localized acetyl-coenzyme A carboxylase (2003), Plant Physiol., 133, 875-884.
[Zuther 1999] Zuther, E.; Johnson, J.J.; Haselkorn, R.; McLeod, R.; Gornicki, P. Growth of Toxoplasma gondii is inhibited by aryloxyphenoxypropionate herbicides targeting acetyl-CoA carboxylase (1999), Proc. Natl. Acad. Sci. USA, 96, 13387-13392.
[Zagnitko 2001] Zagnitko, O.; Jelenska, J.; Tevzadze, G.; Haselkorn, R.; Gornicki, P. An isoleucine/leucine residue in the carboxyltransferase domain of acetyl-CoA carboxylase is critical for interaction with aryloxyphenoxypropionate and cyclohexanedione inhibitors (2001), Proc. Natl. Acad. Sci. USA, 98, 6617-6622.
[Zhang 2003] Zhang, H.; Yang, Z.; Shen, Y.; Tong, L. Crystal structure of the carboxyltransferase domain of acetyl-coenzyme A carboxylase (2003), Science, 299, 2064-2067.
[Barber 2005] Barber, M.C.; Price, N.T.; Travers, M.T. Structure and regulation of acetyl-CoA carboxylase genes of metazoa (2005), Biochim. Biophys. Acta, 1733, 1-28.
[Tong 2005] Tong, L. Acetyl-coenzyme A carboxylase: crucial metabolic enzyme and attractive target for drug discovery (2005), Cell. Mol. Life Sci., 62, 1784-1803.
[Freiberg 2004] Freiberg, C.; Brunner, N.A.; Schiffer, G.; Lampe, T.; Pohlmann, J.; Brands, M.; Raabe, M.; Habich, D.; Ziegelbauer, K. Identification and characterization of the first class of potent bacterial acetyl-CoA carboxylase inhibitors with antibacterial activity (2004), J. Biol. Chem., 279, 26066-26073.
[Zhang 2004a] Zhang, H.; Tweel, B.; Tong, L. Molecular basis for the inhibition of the carboxyltransferase domain of acetyl-coenzyme-A carboxylase by haloxyfop and diclofop (2004), Proc. Natl. Acad. Sci. USA, 101, 5910-5915.
[Zhang 2004b] Zhang, H.; Tweel, B.; Li, J.; Tong, L. Crystal structure of the carboxyltransferase domain of acetyl-coenzyme A carboxylase in complex with CP-640186 (2004), Structure, 12, 1683-1691.
[Brownsey 2006] Brownsey, R.W.; Boone, A.N.; Elliott, J.E.; Kulpa, J.E.; Lee, W.M. Regulation of acetyl-CoA carboxylase (2006), Biochem. Soc. Trans., 34, 223-227.
[Bilder 2006] Bilder, P.; Lightle, S.; Bainbridge, G.; Ohren, J.; Finzel, B.; Sun, F.; Holley, S.; Al-Kassim, L.; Spessard, C.; Melnick, M.; Newcomer, M.; Waldrop, G.L. The structure of the carboxyltransferase component of acetyl-CoA carboxylase reveals a zinc-binding motif unique to the bacterial enzyme (2006), Biochemistry, 45, 1712-1722.
[Clark 2006] Clark, R.F.; Zhang, T.; Xin, Z.; Liu, G.; Wang, Y.; Hansen, T.M.; Wang, X.; Wang, R.; Zhang, X.; Frevert, E.U.; Camp, H.S.; Beutel, B.A.; Sham, H.L.; Gu, Y.G. Structure-activity relationships for a novel series of thiazolyl phenyl ether derivatives exhibiting potent and selective acetyl-CoA carboxylase 2 inhibitory activity (2006), Bioorg. Med. Chem. Lett., 16, 6078-6081.
[Clark 2007] Clark, R.F.; Zhang, T.; Wang, X.; Wang, R.; Zhang, X.; Camp, H.S.; Beutel, B.A.; Sham, H.L.; Gu, Y.G. Phenoxy thiazole derivatives as potent and selective acetyl-CoA carboxylase 2 inhibitors: Modulation of isozyme selectivity by incorporation of phenyl ring substituents (2007), Bioorg. Med. Chem. Lett., 17, 1961-1965.
[Tong 2006] Tong, L.; Harwood, H.J. Acetyl-coenzyme A carboxylases: versatile targets for drug discovery (2006), J. Cell. Biochem., 99, 1476-1488.
[Zhang 2006] Zhang, X.Q.; Powles, S.B. Six amino acid substitutions in the carboxyl-transferase domain of the plastidic acetyl-CoA carboxylase gene are linked with resistance to herbicides in a Lolium rigidum population (2006), New Phytol., 172, 636-645.
[Pornprom 2006] Pornprom, T.; Mahatamnuchoke, P.; Usui, K. The role of altered acetyl-CoA carboxylase in conferring resistance to fenoxaprop-P-ethyl in Chinese sprangletop (Leptochloa chinensis (L.) Nees) (2006), Pest Manag. Sci., 62, 1109-1115.
[Yu 2007] Yu, Q.; Collavo, A.; Zheng, M.Q.; Owen, M.; Sattin, M.; Powles, S.B. Diversity of acetyl-coenzyme A carboxylase mutations in resistant Lolium populations: evaluation using clethodim (2007), Plant Physiol., 145, 547-558.
[Cheng 2007] Cheng, D.; Chu, C.H.; Chen, L.; Feder, J.N.; Mintier, G.A.; Wu, Y.; Cook, J.W.; Harpel, M.R.; Locke, G.A.; An, Y.; Tamura, J.K. Expression, purification, and characterization of human and rat acetyl coenzyme A carboxylase (ACC) isozymes (2007), Protein Expr. Purif., 51, 11-21.
[Kim 2007] Kim, K.W.; Yamane, H.; Zondlo, J.; Busby, J.; Wang, M. Expression, purification, and characterization of human acetyl-CoA carboxylase 2 (2007), Protein Expr. Purif., 53, 16-23.
[Ray 2009] Ray, H.; Suau, F.; Vincent, A.; Dalla Venezia, N. Cell cycle regulation of the BRCA1/acetyl-CoA-carboxylase complex (2009), Biochem. Biophys. Res. Commun., 378, 615-619.
[Shinde 2008] Shinde, P.; Srivastava, S.K.; Odedara, R.; Tuli, D.; Munshi, S.; Patel, J.; Zambad, S.P.; Sonawane, R.; Gupta, R.C.; Chauthaiwale, V.; Dutt, C. Synthesis of spiro[chroman-2,4-piperidin]-4-one derivatives as acetyl-CoA carboxylase inhibitors (2008), Bioorg. Med. Chem. Lett., 19, 949-953.
[Delye 2008] Delye, C.; Matejicek, A.; Michel, S. Cross-resistance patterns to ACCase-inhibiting herbicides conferred by mutant ACCase isoforms in Alopecurus myosuroides Huds. (black-grass), re-examined at the recommended herbicide field rate (2008), Pest Manag. Sci., 64, 1179-1186.
[Benson 2008] Benson, B.K.; Meades, G.J.; Grove, A.; Waldrop, G.L. DNA inhibits catalysis by the carboxyltransferase subunit of acetyl-CoA carboxylase: implications for active site communication (2008), Protein Sci., 17, 34-42.
[Kaushik 2009] Kaushik, V.K.; Kavana, M.; Volz, J.M.; Weldon, S.C.; Hanrahan, S.; Xu, J.; Caplan, S.L.; Hubbard, B.K. Characterization of recombinant human acetyl-CoA carboxylase-2 steady-state kinetics (2009), Biochim. Biophys. Acta, 1794, 961-967.
[Raymer 2009] Raymer, B.; Kavana, M.; Price, A.; Wang, B.; Corcoran, L.; Kulathila, R.; Groarke, J.; Mann, T. Synthesis and characterization of a BODIPY-labeled derivative of Soraphen A that binds to acetyl-CoA carboxylase (2009), Bioorg. Med. Chem. Lett., 19, 2804-2807.
[Haque 2009] Haque, T.S.; Liang, N.; Golla, R.; Seethala, R.; Ma, Z.; Ewing, W.R.; Cooper, C.B.; Pelleymounter, M.A.; Poss, M.A.; Cheng, D. Potent biphenyl- and 3-phenyl pyridine-based inhibitors of acetyl-CoA carboxylase (2009), Bioorg. Med. Chem. Lett., 19, 5872-5876.
[Chonan 2009] Chonan, T.; Oi, T.; Yamamoto, D.; Yashiro, M.; Wakasugi, D.; Tanaka, H.; Ohoka-Sugita, A.; Io, F.; Koretsune, H.; Hiratate, A. (4-Piperidinyl)-piperazine: a new platform for acetyl-CoA carboxylase inhibitors (2009), Bioorg. Med. Chem. Lett., 19, 6645-6648.
[Corbett 2010] Corbett, J.W.; Freeman-Cook, K.D.; Elliott, R.; Vajdos, F.; Rajamohan, F.; Kohls, D.; Marr, E.; Zhang, H.; Tong, L.; Tu, M.; Murdande, S.; Doran, S.D.; Houser, J.A.; Song, W.; Jones, C.J.; Coffey, S.B.; Buzon, L.; Minich, M.L.; Dirico, K.J.; Tapley, S.; McPherson, R.K.; Sugarman, E.; Harwood, H.J.; Esler, W. Discovery of small molecule isozyme non-specific inhibitors of mammalian acetyl-CoA carboxylase 1 and 2 (2010), Bioorg. Med. Chem. Lett., 20, 2383-2388.
[Petit 2010] Petit, C.; Bay, G.; Pernin, F.; Delye, C. Prevalence of cross- or multiple resistance to the acetyl-coenzyme A carboxylase inhibitors fenoxaprop, clodinafop and pinoxaden in black-grass (Alopecurus myosuroides Huds.) in France (2010), Pest Manag. Sci., 66, 168-177.
[Xiang 2009] Xiang, S.; Callaghan, M.M.; Watson, K.G.; Tong, L. A different mechanism for the inhibition of the carboxyltransferase domain of acetyl-coenzyme A carboxylase by tepraloxydim (2009), Proc. Natl. Acad. Sci. USA, 106, 20723-20727.
[Chonan 2011] Chonan, T.; Wakasugi, D.; Yamamoto, D.; Yashiro, M.; Oi, T.; Tanaka, H.; Ohoka-Sugita, A.; Io, F.; Koretsune, H.; Hiratate, A. Discovery of novel (4-piperidinyl)-piperazines as potent and orally active acetyl-CoA carboxylase 1/2 non-selective inhibitors: F-Boc and triF-Boc groups are acid-stable bioisosteres for the Boc group (2011), Bioorg. Med. Chem., 19, 1580-1593.
[Bengtsson 2011] Bengtsson, C.; Blaho, S.; Saitton, D.B.; Brickmann, K.; Broddefalk, J.; Davidsson, O.; Drmota, T.; Folmer, R.; Hallberg, K.; Hallen, S.; et al. Design of small molecule inhibitors of acetyl-CoA carboxylase 1 and 2 showing reduction of hepatic malonyl-CoA levels in vivo in obese Zucker rats (2011), Bioorg. Med. Chem., 19, 3039-3053.
[Keil 2010] Keil, S.; Mueller, M.; Zoller, G.; Haschke, G.; Schroeter, K.; Glien, M.; Ruf, S.; Focken, I.; Herling, A.W.; Schmoll, D. Identification and synthesis of novel inhibitors of acetyl-CoA carboxylase with in vitro and in vivo efficacy on fat oxidation (2010), J. Med. Chem., 53, 8679-8687.
[Bourrellier 2010] Bourrellier, A.; Valot, B.; Guillot, A.; Ambard-Bretteville, F.; Vidal, J.; Hodges, M. Chloroplast acetyl-CoA carboxylase activity is 2-oxoglutarate-regulated by interaction of PII with the biotin carboxyl carrier subunit (2010), Proc. Natl. Acad. Sci. USA, 107, 502-507.
[Chuakrut 2003a] Chuakrut, S.; Arai, H.; Ishii, M.; Igarashi, Y. Characterization of a bifunctional archaeal acyl coenzyme A carboxylase (2003), J. Bacteriol., 185, 938-947.
[Bourbeau 2013] Bourbeau, M.P.; Siegmund, A.; Allen, J.G.; Shu, H.; Fotsch, C.; Bartberger, M.D.; Kim, K.W.; Komorowski, R.; Graham, M.; Busby, J.; Wang, M.; Meyer, J.; Xu, Y.; Salyers, K.; Fielden, M.; Veniant, M.M.; Gu, W. Piperazine oxadiazole inhibitors of acetyl-CoA carboxylase (2013), J. Med. Chem., 56, 10132-10141.
[Chuakrut 2003b] Chuakrut, S.; Arai, H.; Ishii, M.; Igarashi, Y. Characterization of a bifunctional archaeal acyl coenzyme A carboxylase (2003), J. Bacteriol., 185, 938-947 .